Pathway figure: Signaling kinases involved in regulation of TNFA, IL-10, and IL-6 in Kupffer cells
Paper: The Phosphatidylinositol 3-Kinase/Protein Kinase B Signaling Pathway Is Activated by Lipoteichoic Acid and Plays a Role in Kupffer Cell Production of Interleukin-6 (IL-6) and IL-10 . Maria K. Dahle, et al. Infect Immun. 2004 Oct;72(10):5704-5711. PMC517537, F7
Possible Homo sapiens genes, matched automatically to the figure's text: LTA, JAK2, SRC

Caption: Signaling kinases involved in regulation of TNF-α, IL-10, and IL-6 in Kupffer cells. A TLR signal induced by LPS has been shown to activate p42/p44 MAPK (ERK 1/2), p38 MAPK, PI3-K/PKB, and the tyrosine kinases Src and JAK-2 in macrophages (, , ). These signaling kinases are also important for Kupffer cell responses to LTA. Each box contains signaling kinases clearly involved in regulating the release of the cytokine shown below. The figure is based on the effects of specific signaling kinase inhibitors obtained in this report. Tyr-K, tyrosine class kinases; Ser/Thr-K, serine-threonine class kinases.
